Causal activity model. Organism: Mus musculus.

1. activity of Fam170a [direct assay: PMID 32588889]
   occurs in: nucleus [PMID 32588889]; spermatid [PMID 32588889]
2. activity of Fam170a [mutant phenotype: PMID 32588889]
   is causally upstream of or within multicellular organism growth [mutant phenotype: PMID 32588889]
3. activity of Fam170a [mutant phenotype: PMID 32588889]
   is causally upstream of or within single fertilization [mutant phenotype: PMID 32588889]
4. activity of Fam170a [mutant phenotype: PMID 32588889]
   is causally upstream of or within female pregnancy [mutant phenotype: PMID 32588889]
5. activity of Fam170a [mutant phenotype: PMID 32588889]
   is causally upstream of or within spermatogenesis [mutant phenotype: PMID 32588889]
6. activity of Fam170a [mutant phenotype: PMID 32588889]
   is causally upstream of or within step 7 (cell morphogenesis) [mutant phenotype: PMID 32588889]
7. cell morphogenesis
   occurs in: sperm [PMID 32588889]
8. activity of Fam170a [mutant phenotype: PMID 32588889]
   is causally upstream of or within sperm motility [mutant phenotype: PMID 32588889]

Gene products: Fam170a

Model: Fam13a mouse PMID:32588889